(3S)-hydroxyoctanoyl-CoA + NAD(+) = 3-oxooctanoyl-CoA + NADH + H(+)
Rhea reaction RHEA:31195

Participants:
- (3S)-hydroxyoctanoyl-CoA [(S)-3-hydroxyoctanoyl-CoA(4−)]: CHEBI:62617; formula C29H46N7O18P3S, charge -4; SMILES CCCCC[C@H](O)CC(=O)SCCNC(=O)CCNC(=O)[C@H](O)C(C)(C)COP(=O)([O-])OP(=O)([O-])OC[C@H]1O[C@@H](n2cnc3c(N)ncnc32)[C@H](O)[C@@H]1OP(=O)([O-])[O-]
- NAD(+) [NAD(1−)]: CHEBI:57540; formula C21H26N7O14P2, charge -1; SMILES NC(=O)c1ccc[n+]([C@@H]2O[C@H](COP(=O)([O-])OP(=O)([O-])OC[C@H]3O[C@@H](n4cnc5c(N)ncnc54)[C@H](O)[C@@H]3O)[C@@H](O)[C@H]2O)c1
- 3-oxooctanoyl-CoA [3-oxooctanoyl-CoA(4−)]: CHEBI:62619; formula C29H44N7O18P3S, charge -4; SMILES CCCCCC(=O)CC(=O)SCCNC(=O)CCNC(=O)[C@H](O)C(C)(C)COP(=O)([O-])OP(=O)([O-])OC[C@H]1O[C@@H](n2cnc3c(N)ncnc32)[C@H](O)[C@@H]1OP(=O)([O-])[O-]
- NADH [NADH(2−)]: CHEBI:57945; formula C21H27N7O14P2, charge -2; SMILES NC(=O)C1=CN([C@@H]2O[C@H](COP(=O)([O-])OP(=O)([O-])OC[C@H]3O[C@@H](n4cnc5c(N)ncnc54)[C@H](O)[C@@H]3O)[C@@H](O)[C@H]2O)C=CC1
- H(+) [hydron]: CHEBI:15378; formula H, charge 1; SMILES [H+]
Reaction SMILES (left to right): CCCCC[C@H](O)CC(=O)SCCNC(=O)CCNC(=O)[C@H](O)C(C)(C)COP(=O)([O-])OP(=O)([O-])OC[C@H]1O[C@@H](N2C=NC3=C2N=CN=C3N)[C@H](O)[C@@H]1OP(=O)([O-])[O-].NC(=O)C1=CC=C[N+]([C@@H]2O[C@H](COP(=O)([O-])OP(=O)([O-])OC[C@H]3O[C@@H](N4C=NC5=C4N=CN=C5N)[C@H](O)[C@@H]3O)[C@@H](O)[C@H]2O)=C1>>CCCCCC(=O)CC(=O)SCCNC(=O)CCNC(=O)[C@H](O)C(C)(C)COP(=O)([O-])OP(=O)([O-])OC[C@H]1O[C@@H](N2C=NC3=C2N=CN=C3N)[C@H](O)[C@@H]1OP(=O)([O-])[O-].NC(=O)C1=CN([C@@H]2O[C@H](COP(=O)([O-])OP(=O)([O-])OC[C@H]3O[C@@H](N4C=NC5=C4N=CN=C5N)[C@H](O)[C@@H]3O)[C@@H](O)[C@H]2O)C=CC1.[H+]
Status: approved, chemically balanced.
Gene Ontology function: GO:0003857 (3S)-3-hydroxyacyl-CoA dehydrogenase (NAD+) activity
Cross-references: Reactome R-HSA-77331.4; KEGG R04745
Specific form of: a medium-chain (3S)-3-hydroxyacyl-CoA + NAD(+) = a medium-chain 3-oxoacyl-CoA + NADH + H(+) (RHEA:78919)

Enzymes curated in Swiss-Prot (10 proteins, 6 organisms):
- Arabidopsis thaliana (Mouse-ear cress): MFP2, Peroxisomal fatty acid beta-oxidation multifunctional protein MFP2 (Q9ZPI5; physiological direction left-to-right; experimental; PMID:20463021); AIM1, Peroxisomal fatty acid beta-oxidation multifunctional protein AIM1 (Q9ZPI6; physiological direction left-to-right; experimental; PMID:20463021)
- Homo sapiens (Human): HADHA, Trifunctional enzyme subunit alpha, mitochondrial (P40939; physiological direction left-to-right; experimental; PMID:1550553, PMID:8163672); HSD17B10, 3-hydroxyacyl-CoA dehydrogenase type-2 (Q99714; physiological direction left-to-right and right-to-left; experimental; PMID:9553139)
- Bos taurus (Bovine): HSD17B10, 3-hydroxyacyl-CoA dehydrogenase type-2 (O02691; physiological direction left-to-right and right-to-left; by similarity)
- Mus musculus (Mouse): Hsd17b10, 3-hydroxyacyl-CoA dehydrogenase type-2 (O08756; physiological direction left-to-right and right-to-left; by similarity); Hadha, Trifunctional enzyme subunit alpha, mitochondrial (Q8BMS1; physiological direction left-to-right; by similarity)
- Rattus norvegicus (Rat): Hsd17b10, 3-hydroxyacyl-CoA dehydrogenase type-2 (O70351; physiological direction left-to-right and right-to-left; by similarity); Hadha, Trifunctional enzyme subunit alpha, mitochondrial (Q64428; physiological direction left-to-right; by similarity)
- Sus scrofa (Pig): HADHA, Trifunctional enzyme subunit alpha, mitochondrial (Q29554; physiological direction left-to-right; by similarity)

Literature: PMID:8163672, PMID:1550553, PMID:20463021
